glutamate
Organism: Homo sapiens
Source: Almen2009, functional category of intercellular communication
Parent category: receptor

Members (32):
- CASR, GABBR1, GABBR2, GPR156, GPR158, GPR179, GPRC5A, GPRC5D, GPRC6A, GRIA1, GRIA2, GRIA3, GRIA4, GRID1, GRID2, GRIK2, GRIK3, GRIK4, GRIK5, GRIN1, GRIN2A, GRIN2B, GRIN2D, GRIN3B, GRM1, GRM2, GRM3, GRM4, GRM5, TAS1R1, TAS1R2, TAS1R3